# Cathinone <=> (-)-Norephedrine
KEGG reaction R08466

Equation:
Cathinone <=> (-)-Norephedrine

Compounds:
* Cathinone (C08301, C9H11NO)
* (-)-Norephedrine (C16719, C9H13NO)

Substrate-product pairs:
* Cathinone / (-)-Norephedrine (RC01681)

Pathways:
* Biosynthesis of various alkaloids (map00996)
* Metabolic pathways (map01100)
* Biosynthesis of secondary metabolites (map01110)

Comment:
* oxidoreduction
* incomplete reaction
